EC 3.2.1.162: lambda-carrageenase (BRENDA)
Reaction: Endohydrolysis of (1->4)-beta-linkages in the backbone of lambda-carrageenan, resulting in the tetrasaccharide alpha-D-Gal-p2,6S2-(1->3)-beta-D-Gal-p2S-(1->4)-alpha-D-Gal-p2,6S2-(1->3)-D-Gal-p2-S
Class: Hydrolases > Glycosylases > Glycosidases, i.e. enzymes that hydrolyse O- and S-glycosyl compounds
Synonyms: Cga-L50, CglA, CglA hydrolase, delta-carrageenase, endo-beta-1,4-carrageenose 2,6,2'-trisulfate-hydrolase, endo-type delta-carrageenase
MetaCyc pathways: lambda-carrageenan degradation

Guibet, M.; Colin, S.; Barbeyron, T.; Genicot, S.; Kloareg, B.; Michel, G.; Helbert, W. Degradation of lambda-carrageenan by Pseudoalteromonas carrageenovora lambda-carrageenase: a new family of glycoside hydrolases unrelated to kappa- and iota-carrageenases (2007), Biochem. J., 404, 105-114.
Organisms: Pseudoalteromonas carrageenovora, Pseudoalteromonas carrageenovora ATCC 43555
Protein: cglA (Q0JRK4) (ATCC43555) [Pseudoalteromonas carrageenovora]; ATCC43555 [Pseudoalteromonas carrageenovora ATCC 43555]
Reaction and mechanism: Endohydrolysis of (1->4)-beta-linkages in the backbone of lambda-carrageenan, resulting in the tetrasaccharide alpha-D-Gal-p2,6S2-(1->3)-beta-D-Gal-p2S-(1->4)-alpha-D-Gal-p2,6S2-(1->3)-D-Gal-p2-S (proceeds according to an endolytic mode of action and a mechanism of inversion of the anomeric configuration) [Pseudoalteromonas carrageenovora]
Natural substrates and products: lambda-carrageenan + H2O -> neo-lambda-carratetraose + neo-lambda-carrahexaose (sole known depolymerizing enzyme of lambda-carrageenan, hydrolyses the beta(1-4) linkage of lambda-carrageenan; product: main reaction products) [Pseudoalteromonas carrageenovora, Pseudoalteromonas carrageenovora ATCC 43555]
Substrates and products: lambda-carrageenan + H2O -> neo-lambda-carratetraose + neo-lambda-carrahexaose (product: main reaction products, after prolonged incubation (22-50 h) increasing ratio of neo-lambda-carratetraose suggesting also the rise of a dimeric product arising from the cleavage of the hexamer) [Pseudoalteromonas carrageenovora, Pseudoalteromonas carrageenovora ATCC 43555]; lambda-carrageenan + H2O -> neo-lambda-carratetraose + neo-lambda-carrahexaose (CglA hydrolase proceeds according to an endolytic mode of action and a mechanism of inversion of the anomeric configuration; product: neo-lambda-carratetraose is the main degradation product) [Pseudoalteromonas carrageenovora]; neo-lambda-carrahexaose + H2O -> neo-lambda-carratetraose + neo-lambda-carrabiose [Pseudoalteromonas carrageenovora, Pseudoalteromonas carrageenovora ATCC 43555]
Localisation: extracellular [Pseudoalteromonas carrageenovora]
Source tissue: culture medium [Pseudoalteromonas carrageenovora]
Subunits: monomer (1 * 97000, SDS-PAGE) [Pseudoalteromonas carrageenovora]
Molecular weight: 78000 Da (gel filtration) [Pseudoalteromonas carrageenovora]; 97000 Da (SDS-PAGE) [Pseudoalteromonas carrageenovora]; 97000 Da (1 * 97000, SDS-PAGE) [Pseudoalteromonas carrageenovora]; 105000 Da (pre-protein, calculated from the deduced amino acid sequence) [Pseudoalteromonas carrageenovora]
Cloning: expressed as His-tag fusion protein in Escherichia coli, formation of inclusion bodies that are solved in 8 M urea [Pseudoalteromonas carrageenovora]; expression in Escherichia coli as insoluble inclusion bodies. These inclusion bodies are purified and solubilized in 8 M urea [Pseudoalteromonas carrageenovora]
Purification: from host strain [Pseudoalteromonas carrageenovora]
Names used: CglA [Pseudoalteromonas carrageenovora]; CglA hydrolase [Pseudoalteromonas carrageenovora]

Johnston, K.H.; McCandless, E.L. Enzymic hydrolysis of the potassium chloride soluble fraction of carrageenan. Properties of l-carrageenases from Pseudomonas carrageenovora (1973), Can. J. Microbiol., 19, 779-788.
Organisms: Pseudomonas carrageenovora
Inhibitors (-): EDTA (0.0001 mM); Hg2+
Source tissue: culture medium
Thermal stability: 35 °C (30 min, inactivated)
Stability: inactivated by freezing, by dialysis against distilled water

Guibet, M.; Kervarec, N.; Genicot, S.; Chevolot, Y.; Helbert, W. Complete assignment of 1H and 13C NMR spectra of Gigartina skottsbergii lambda-carrageenan using carrabiose oligosaccharides prepared by enzymatic hydrolysis (2006), Carbohydr. Res., 341, 1859-1869.
Organisms: Pseudoalteromonas carrageenovora
Substrates and products: lambda-carrageenan + H2O -> neo-carrabiose oligosaccharides

Ohta, Y.; Hatada, Y. A novel enzyme, lambda-carrageenase, isolated from a deep-sea bacterium (2006), J. Biochem., 140, 475-481.
Organisms: Pseudoalteromonas sp.
Protein: cglA (Q05JY7)
Substrates and products: lambda-carrageenan + H2O -> alpha-D-Galp2,6S2-(1-3)-beta-D-Galp2S-(1-4)-alpha-D-Galp2,6S2-(1-3)-D-Galp2S + ?
Metals and ions: CsCl (maximal activity in presence of 0.4 M NaCl. CsCl is able to compensate for KCl); KCl (maximal activity in presence of 0.4 M NaCl. KCl is able to compensate for KCl); LiCl (maximal activity in presence of 0.4 M NaCl. LiCl is able to compensate for KCl); NaCl (maximal activity in presence of 0.4 M NaCl); RbCl (maximal activity in presence of 0.4 M NaCl. RbCl is able to compensate for KCl)
Source tissue: cell culture (containing lambda-carrageenan as a carbon source)
Subunits: monomer (1 * 100000, SDS-PAGE)
Molecular weight: 100000 Da (gel filtration)
pH optimum: 7
pH range: 6-8.5 (pH 6.0: about 40% of maximal activity, pH 8.5: about 45% of maximal activity)
Temperature optimum: 35 °C
Temperature range: 20-40 °C (20°C: about 40% of maximal activity, 40°C: about 65% of maximal activity)
Thermal stability: 25 °C (120 min, stable); 30 °C (0.5 M sorbitol, 120 min, enzyme is stable up to)
Stability: sorbitol, sucrose and trehalose improve stability
Cloning: expression in Escherichia coli
Names used: endo-beta-1,4-carrageenose 2,6,2'-trisulfate-hydrolase

Li, J.; Hu, Q.; Seswita-Zilda, D. Purification and characterization of a thermostable delta-carrageenase from a hot spring bacterium, Bacillus sp (2014), Biotechnol. Lett., 36, 1669-1674.
Organisms: Bacillus sp. (in: Bacteria), Bacillus sp. (in: Bacteria) Lc50-1
Protein: a thermophilic strain isolated from a hot spring in Indonesia [Bacillus sp. (in: Bacteria), Bacillus sp. (in: Bacteria) Lc50-1]
Natural substrates and products: delta-carrageenan + H2O -> neo-delta-carrabiose + ? (Cga-L50 is an endo-type delta-carrageenase that hydrolyzes beta-1,4-linkages of kappa-carrageenan, yielding neo-delta-carrabiose as the main product) [Bacillus sp. (in: Bacteria), Bacillus sp. (in: Bacteria) Lc50-1]
Metals and ions: Ca2+ (activates) [Bacillus sp. (in: Bacteria)]; Co2+ (activates) [Bacillus sp. (in: Bacteria)]; K+ (activates) [Bacillus sp. (in: Bacteria)]; Na+ (activates) [Bacillus sp. (in: Bacteria)]
Inhibitors (-): Cd2+ [Bacillus sp. (in: Bacteria)]; Cu2+ [Bacillus sp. (in: Bacteria)]; EDTA [Bacillus sp. (in: Bacteria)]; Fe2+ [Bacillus sp. (in: Bacteria)]; Mg2+ [Bacillus sp. (in: Bacteria)]; Mn2+ [Bacillus sp. (in: Bacteria)]; Sr2+ [Bacillus sp. (in: Bacteria)]
Specific activity: 105.9 µmol/min/mg (purified native enzyme, pH 7.5, 75°C) [Bacillus sp. (in: Bacteria)]
Localisation: extracellular [Bacillus sp. (in: Bacteria)]
Subunits: x * 37000, SDS-PAGE [Bacillus sp. (in: Bacteria)]
Molecular weight: 37000 Da (x * 37000, SDS-PAGE) [Bacillus sp. (in: Bacteria)]
pH optimum: 8 [Bacillus sp. (in: Bacteria)]
Temperature optimum: 75 °C [Bacillus sp. (in: Bacteria)]
pH stability: 6-9 (purified native enzyme, stable at) [Bacillus sp. (in: Bacteria)]
Thermal stability: 85 °C (purified native enzyme, 10 min, over 50% activity remaining) [Bacillus sp. (in: Bacteria)]
Purification: native enzyme 37.8fold from culture supernatant, by ammonium sulfate fractionation, anion exchange chromatography, and gel filtration [Bacillus sp. (in: Bacteria)]
Names used: Cga-L50 [Bacillus sp. (in: Bacteria)]; delta-carrageenase [Bacillus sp. (in: Bacteria)]; endo-type delta-carrageenase [Bacillus sp. (in: Bacteria)]

Kang, D.H.; Hyeon, J.E.; You, S.K.; Kim, S.W.; Han, S.O. Efficient enzymatic degradation process for hydrolysis activity of the carrageenan from red algae in marine biomass (2014), J. Biotechnol., 192 Pt A, 108-113.
Organisms: Pseudoalteromonas carrageenovora
Variants: generation of a chimeric protein cCgkA and cCglA containing the catalytic domain of kappa-carrageenase CgkA and delta-carrageenase CglA fused with a dockerin domain, miniCbpA, cCgkA and cCglA assemble into a complex, the dockerin-fused enzymes on the scaffoldin have synergistic activity in the degradationof carrageenan showing enhancement of activity by carrageenolytic complex 3.1fold higher compared with the corresponding enzymes alone
Subunits: x * 109000, His-tagged enzyme, SDS-PAGE
Molecular weight: 109000 Da (gel filtration)
pH optimum: 7 (assay at)
Temperature optimum: 50 °C (assay at)
Cloning: subcloning in Escherichia coli strain DH5alpha, recombinant expression of a chimeric protein cCgkA and cCglA containing the catalytic domain of kappa-carrageenase CgkA and delta-carrageenase CglA fused with a dockerin domain in Escherichia coli strain BL21(DE3)
Purification: recombinant His-tagged enzyme from Escherichia coli strain BL21(DE3) by nickel affinity chromatography, recombinant chimeric protein cCgkA and cCglA containing the catalytic domain of kappa-carrageenase CgkA and delta-carrageenase CglA fused with a dockerin domain from Escherichia coli strain BL21(DE3) by cellulose affinity chromatography using carbohydrate binding module in scaffoldin miniCbpA as a tag
Application: agriculture (the assemblies of advancement of active enzyme complexes, i.e. of kappa-carrageenase CgkA and delta-carrageenase CglA, will facilitate the commercial production of useful products from red algae biomass whichrepresents inexpensive and sustainable feed-stocks)
Names used: CglA; delta-carrageenase

Ghanbarzadeh, M.; Golmoradizadeh, A.; Homaei, A. Carrageenans and carrageenases versatile polysaccharides and promising marine enzymes (2018), Phytochem. Rev., 17, 535-571 .
Organisms: Bacillus sp. Lc50-1
Natural substrates and products: lambda-carrageenan + H2O -> ?; kappa-, iota- and lambda-carrageenase display strict specificity for their substrates, namely kappa-, iota- and lambda-carrageenans, respectively. The enzymes discriminate the substrate probably by recognizing the sulfation pattern of the digalactose reapeting unit of the polysaccharide. lambda-Carrageenas present conserved arginine residues in the catalytic site which are believed to interact with carrageenans in which both sugar residues in the disaccharide units are negatively charged
Specific activity: 105.9 µmol/min/mg (purified native enzyme, pH and temperature not specified in the publication)
Function: evolution (lambda-carrageenases belong to a to date unclassified GH family in the carbohydrateactive enzymes (CAZy) database. In spite of having specificities for structure-related substrates, kappa-, iota- and lambda-carrageenases do not share significant sequence homology, although all of them share some common binding site for ions important in stabilizing the enzyme); metabolism (the most important types of commercial carrageenans, namely kappa-, iota- and lambda-carrageenan, are esterified with one, two, and three sulfate groups per repeating disaccharide unit, being also called carrageenose 4'-sulfate, carrageenose 2,4'-disulfate, and carrageenose 2,6,2'-trisulfate, respectively. kappa-Carrageenans occur in the cell wall of some species of marine red algae, such as Chondrus sp., Gigartina sp., Eucheuma sp. and Iridaea sp. but is mostly extracted from tropical seaweed Euchema cottoni (also known as Kappaphycus alvarezii), while iota-carrageenans are mainly extracted from Eucheuma spinosum (also known as Eucheuma denticulatum). Because kappa- and iota-carrageenans are produced from my- and ny-carrageenans, respectively, during the extraction under alkaline at high temperatures or biosynthetically by a reaction catalyzed by the enzyme sulfohydrolase, these polysaccharides are often found in commercial samples. lambda-Carrageenans are extracted from red algae within the Gigartina and Chondrus genera, which produces this type of polysaccharide during the sporophytic stage. These algae are also a source of kappa- and iota-carrageenans when they are in the gametophytic stage, but because they produce mixed chain polysaccharide chains containing both kappa- and iota-units, extraction of kappa- and iota-carrageenans from the mentioned algae is preferred. Carrageenan classes based on the number and position of sulfate groups in the chain, overview. The sulfate and AD contents of commercial kappa-, iota-, and lambda-carrageenans have been determined by acid hydrolysis, infrared spectroscopy, and nuclear magnetic resonance (NMR) analyses and found to be, respectively, 25-30 and 28-35% for the kappa-type, 28-30 and 25-30% for iota-type and 32-39% and 0 for lambda-type, respectively)
pH optimum: 8
pH stability: 6-9 (purified enzyme, 15 min, 70% activity remaining)
Thermal stability: 75 °C (purified enzyme, 45 min, 50% activity remaining); 85 °C (purified enzyme, 10 min, 50% activity remaining)
Purification: native enzyme 37.8fold by gel filtration